Organism: Escherichia coli K-12 MG1655
Source: RegulonDB 14.5
Regulator type: small RNA
Targets: 10 genes (1 activated, 9 repressed, 0 both)
Sequences: binding site in capitals, flanks in lower case

Regulated transcription units and genes:
- manX: manX, mannose-specific PTS enzyme IIAB component
    repressor, site ttgttataggCACACATGGTTGGgctgcagagc at 29.0 from the first gene; strong evidence (inferred from expression pattern; site mutation; inferred from physical interaction). PMID 21245045, 22988087, 29294046
- manXYZ: manX, mannose-specific PTS enzyme IIAB component; manY, mannose-specific PTS enzyme IIC component; manZ, mannose-specific PTS enzyme IID component
    repressor, site gttgattatcACTCAGTTTTCACActtaagtctt at 996.5 from the first gene; strong evidence (gene expression analysis; site mutation; inferred from physical interaction). PMID 22988087, 32291821
- yigL: yigL, phosphosugar phosphatase YigL
    activator, site tttgaaaaggACGCAATGCGCTCAGTCGCGctccacgcca at -86.5 from the first gene; weak evidence (inferred from expression pattern). PMID 23873911, 30852060
- asd: asd, aspartate-semialdehyde dehydrogenase
    repressor, site acatttatacAGCACACATCTTTGCAGGaaaaaaacgc at -21.5 from the first gene; strong evidence (site mutation; inferred from mutant phenotype). PMID 26411266
    repressor, site ggctccgttcTCATGCAACGCATGGTTGaagagcgcga at 57.5 from the first gene; weak evidence (inferred from physical interaction). PMID 26411266, 31340077
- adiY: adiY, DNA-binding transcriptional activator AdiY
    repressor, site tttattcgcaCTCAGGAGTACATGtatgaggatt at -8.5 from the first gene; strong evidence (site mutation; inferred from mutant phenotype). PMID 26411266
- folE-yeiB: folE, GTP cyclohydrolase 1; yeiB, DUF418 domain-containing protein YeiB
    repressor, site ggcggaggcgTCACACCTGCAGGagaaatcata at -18.0 from the first gene; strong evidence (site mutation; inferred from mutant phenotype). PMID 26411266
- purR: purR, DNA-binding transcriptional repressor PurR
    repressor, site ttccactacaACTGTGTCACACGTGATCaacaaaacac at 56.5 from the first gene; strong evidence (site mutation; inferred from mutant phenotype). PMID 26411266
- ptsG: ptsG, glucose-specific PTS enzyme IIBC component
    repressor, site cgtaaaaaaaGCACCCATACTCAGGAGCACTCTCAATTATGtttaagaatg at -13.0 from the first gene; strong evidence (inferred from direct assay; site mutation). PMID 15522088, 16859494
    repressor, site cgtaaaaaaaGCACCCATACTCAGGAGCACTCTCAATTATGtttaagaatg at -13.0 from the first gene; strong evidence (inferred from direct assay; site mutation). PMID 16859494

Regulon: SgrS regulon
Encoded by: sgrS
Also called: SgrS; RyaA
